ADAM20 (Homo sapiens): relations recorded in Comparative Toxicogenomics Database
This database curates links between chemicals and genes. Its gene-to-gene pairs are inferred by rule, often only because both genes are linked to the same chemical, so the cited papers may not show a direct effect.

ADAM20 is affected by (-)-epigallocatechin 3-gallate [PMID 22079256]; CGP 52608 [PMID 28238834]; Lactic Acid [PMID 30851411]; aflatoxin B1 [PMID 27153756]; aristolochic acid A [PMID 33212167]; hydroquinone O-beta-D-glucopyranoside [PMID 17103032]; kojic acid [PMID 16595896]; potassium chromate [PMID 22079256].
ADAM20 is in a complex with RORA.